holo-[acyl-carrier-protein] synthase (EC 2.7.8.7): catalytic mechanism

Holo-(acyl carrier protein) synthase (AcpS) from Bacillus subtilis is a member of the phosphopantetheinyl transferase superfamily. AcpS post-translationally modifies ACP to its holo form in order to activate it. AcpS catalyses the transfer of the 4'-phosphopantetheinyl (P-pant) moiety of coenzyme A to a serine residue on the ACP. This gives the activated ACP enzyme and Adenosine 3'5'-bisphosphate as products. This process is important as ACP enzymes play important roles in a number of biosynthetic pathways, such as the synthesis of fatty acids, vitamins, AcpS is essential in the initiation of the biosynthesis of fatty acids, polyketide antibiotics and non-ribosomal peptides.
Reference protein: Holo-[acyl-carrier-protein] synthase, acpS (P96618) of Bacillus subtilis (strain 168); Acyl carrier protein, acpA (P80643) of Bacillus subtilis (strain 168)
Reaction: coenzyme A(4-) (CHEBI:57287) + L-serine residue (CHEBI:29999) => O-(pantetheine-4'-phosphoryl)serine(1-) residue (CHEBI:64479) + adenosine 3',5'-bismonophosphate(4-) (CHEBI:58343) + hydron (CHEBI:15378)

Mechanism proposal 1 (rating 3 of 3): This enzyme requires either Mg(II) or Mn(II) for activity. The mechanism proceeds as follows: Asp 35 (in the substrate protein) deprotonates a water molecule. This activated water molecule then acts as a general base by deprotonating the substrate serine residue, activating it for nucleophilic attack on the beta-phosphate of CoA. The nucleophilic attack results in the transfer of the phosphopantetheinyl group to the substrate serine residue. The resulting negatively charged 3',5'-ADP is stabilised by interactions with Lys 62, the mainchain amide of His 105 and the magnesium ion. A proton is then transferred to 3',5'-ADP from either a water molecule or Lys 62.
Step 1. Magnesium activated water deprotonates the Apo-ACP, activating it.
Step 2. The activated Apo-ACP attacks the CoA in a nucleophilic addition, creating a pentavalent phosphate intermediate.
Step 3. The pentavalent phosphate intermediate collapses, initiating an elimination of the adenosine 3',5'-bisphosphate product, which is reprotonated from a water molecule.
Chemical components: bimolecular nucleophilic addition, intermediate terminated, overall product formed, proton relay, unimolecular elimination by the conjugate base, intermediate collapse, overall reactant used, intermediate formation, proton transfer
References: Crystal structures of substrate binding to Bacillus subtilis holo-(acyl carrier protein) synthase reveal a novel trimeric arrangement of molecules resulting in three active sites (PMID:10997907)

Catalytic residues:
- His105 (His105 in PDB 1f80 chain B, CATH 3.90.470.20), main-N: electrostatic stabiliser
- Lys62 (Lys62 in PDB 1f80 chain A, CATH 3.90.470.20): electrostatic stabiliser
- Asp36 (Asp35 in PDB 1f80 chain E, CATH 1.10.1200.10): proton acceptor
